rho, rhodopsin (Danio rerio)

Lipid-related gene in the LIPID MAPS Proteome Database (LMP011466). Gene ID 30295. UniProt P35359.

Synonyms: Rh; RH1; zfo2; zfrho; fi06d11; wu:fi06d11
KEGG pathways: Phototransduction
Reactome pathways: G alpha (i) signalling events; Opsins
GO function: G-protein coupled receptor activity (IEA); photoreceptor activity (NAS); retinal binding (NAS)
GO process: protein-chromophore linkage (IEA); rhodopsin mediated signaling pathway (NAS); visual perception (IEA)
GO component: integral component of membrane (IEA)
Domains: G protein-coupled receptor, rhodopsin-like; GPCR, rhodopsin-like, 7TM; Opsin; Rhodopsin; Rhodopsin, N-terminal; Visual pigments (opsins) retinal binding site